Pathway: L-isoleucine biosynthesis
Organism: Prochlorococcus marinus (strain MIT 9515)

Class: Amino-acid biosynthesis

Sub-pathway: L-isoleucine from 2-oxobutanoate
Step 2 of 4: Ketol-acid reductoisomerase (NADP(+)), gene ilvC (P9515_14761), UniProt A2BY22, EC 1.1.1.86
  (2R)-2,3-dihydroxy-3-methylbutanoate + NADP(+) = (2S)-2-acetolactate + NADPH + H(+) [RHEA:22068]
  (2R,3R)-2,3-dihydroxy-3-methylpentanoate + NADP(+) = (S)-2-ethyl-2-hydroxy-3-oxobutanoate + NADPH + H(+) [RHEA:13493]
  Cofactors: Mg(2+)
  Function: Involved in the biosynthesis of branched-chain amino acids (BCAA). Catalyzes an alkyl-migration followed by a ketol-acid reduction of (S)-2-acetolactate (S2AL) to yield (R)-2,3-dihydroxy-isovalerate. In the isomerase reaction, S2AL is rearranged via a Mg-dependent methyl migration to produce 3-hydroxy-3-methyl-2-ketobutyrate (HMKB). In the reductase reaction, this 2-ketoacid undergoes a metal-dependent reduction by NADPH to yield (R)-2,3-dihydroxy-isovalerate.
  Evidence for the pathway: by sequence model
Step 3 of 4: Dihydroxy-acid dehydratase, gene ilvD (P9515_08091), UniProt A2BW57, EC 4.2.1.9
  (2R)-2,3-dihydroxy-3-methylbutanoate => 3-methyl-2-oxobutanoate + H2O [RHEA:24809]
  (2R,3R)-2,3-dihydroxy-3-methylpentanoate => (S)-3-methyl-2-oxopentanoate + H2O [RHEA:27694]
  Cofactors: [2Fe-2S] cluster, Mg(2+)
  Function: Functions in the biosynthesis of branched-chain amino acids. Catalyzes the dehydration of (2R,3R)-2,3-dihydroxy-3-methylpentanoate (2,3-dihydroxy-3-methylvalerate) into 2-oxo-3-methylpentanoate (2-oxo-3-methylvalerate) and of (2R)-2,3-dihydroxy-3-methylbutanoate (2,3-dihydroxyisovalerate) into 2-oxo-3-methylbutanoate (2-oxoisovalerate), the penultimate precursor to L-isoleucine and L-valine, respectively.
  Evidence for the pathway: by sequence model
